Reaction: folate (MNXM617) [side 1] + H2O (WATER) [side 2] = folate (MNXM617) [side 2] + H2O (WATER) [side 1]
Mass and charge balanced. Transport between compartments.
Compounds:
- folate (MNXM617; chebi:62501), C19H17N7O6, charge -2, SMILES NC1=NC2=C(N=C(CNC3=CC=C(C(=O)N[C@@H](CCC(=O)[O-])C(=O)[O-])C=C3)C=N2)C(=O)N1
- H2O (WATER; mnx:WATER), H2O, charge 0, SMILES [H]O[H]

The same reaction in each source database:
- BiGG: H2O H2O [extracellular] + Folate [cytosol] = H2O H2O [cytosol] + Folate [extracellular]
- VMH: Water [cytosol] + Folate [extracellular] => Water [extracellular] + Folate [cytosol]

Names: Folate Transport via Anion Antiport

Source identifiers: BiGG FOLt2_1, VMH FOLt2
MetaNetX MNXR157461
